Operon: paaZ
Species: Escherichia coli K-12 MG1655
Database: RegulonDB 14.5
Location: 1451597-1453642, reverse strand
Promoter sequences: the transcription start is the capital letter

Genes in order:
1. paaZ (b1387): fused 3-oxo-5,6-dehydrosuberyl-CoA semialdehyde dehydrogenase and oxepin-CoA hydrolase

Transcription units:
- paaZ, from promoter paaZp, start -28 from paaZ, sequence gttaacatttcgttaaaagatcctttgctttttatgattcgcgatttaactattagcaacAgaaatgtgaaacatctggag; activated by IHF, CRP-cyclic-AMP; repressed by PaaX. Weak evidence, PMID 9748275.
